A KEGG module

## Reaction steps
1) Ectoine => N(alpha)-Acetyl-L-2,4-diaminobutyrate. Ectoine + H2O <=> N(alpha)-Acetyl-L-2,4-diaminobutyrate (R09800, EC 3.5.4.44); catalysed by ectoine hydrolase (doeA, K15783).
2) N(alpha)-Acetyl-L-2,4-diaminobutyrate => L-2,4-Diaminobutanoate. N(alpha)-Acetyl-L-2,4-diaminobutyrate + H2O <=> L-2,4-Diaminobutanoate + Acetate (R09801, EC 3.5.1.125); catalysed by N2-acetyl-L-2,4-diaminobutanoate deacetylase (doeB, K15784).
3) L-2,4-Diaminobutanoate => L-Aspartate 4-semialdehyde. L-Glutamate + L-Aspartate 4-semialdehyde <=> 2-Oxoglutarate + L-2,4-Diaminobutanoate (R06977, EC 2.6.1.76); catalysed by L-2,4-diaminobutyrate transaminase (doeD, K15785).
4) L-Aspartate 4-semialdehyde => L-Aspartate. L-Aspartate 4-semialdehyde + NAD+ + H2O <=> L-Aspartate + NADH + H+ (R09805, EC 1.2.1.-); catalysed by aspartate-semialdehyde dehydrogenase (doeC, K15786).

## Required orthologs, block by block
1) ectoine hydrolase (doeA, K15783)
2) N2-acetyl-L-2,4-diaminobutanoate deacetylase (doeB, K15784)
3) L-2,4-diaminobutyrate transaminase (doeD, K15785)
4) aspartate-semialdehyde dehydrogenase (doeC, K15786)

## Logical definition
K15783 K15784 K15785 K15786

## Organisms with the complete set
* 389 genomes: Bacteria 389
* Including Jejuibacter calystegiae, Serratia sp. FGI94, Serratia rubidaea, Serratia sp. MYb239, Serratia rhizosphaerae, Serratia sp. Tan611

The module described above: Ectoine degradation, ectoine => aspartate
KEGG module M00919
Class: Pathway modules > Amino acid metabolism > Serine and threonine metabolism

## Pathways
* Glycine, serine and threonine metabolism (map00260)
* Metabolic pathways (map01100)
* Microbial metabolism in diverse environments (map01120)

## References
* Schwibbert K et al. A blueprint of ectoine metabolism from the genome of the industrial producer Halomonas elongata DSM 2581 T. Environ Microbiol 13:1973-94 (2011) PMID:20849449
